Compartmentalization of transcription site in the nucleus

Organism: Plasmodium falciparum 3D7
Source: Malaria Parasite Metabolic Pathways (MPMP)

Roles in the map and the genes that fill them:
- H3: PF3D7_0610400 (histone H3)
- H4: PF3D7_1105000 (histone H4)
- Nop1: PF3D7_1407100 (rRNA 2'-O-methyltransferase fibrillarin, putative)
- Sir2 (EC 3.5.1.98): PF3D7_1328800 (transcriptional regulatory protein sir2a)

Category: Genetic Information Processing > Transcription- Biogenesis of RNA
